SBML model, repository lunaticstarr/TabularQual: Mammalian Cell Cycle 2006

Organism: Mammalia
Publication: PMID 16873462, doi:10.1093/bioinformatics/btl210, doi:10.1016/j.jtbi.2004.04.039
Annotated as: GO:0007049

Mammalian Cell Cycle 2006
Taxonomy: 40674 (Mammals) Formalism: Boolean model Species: 10 Inputs: 1 Transitions: 10 Interactions: 35 Publication: https://doi.org/10.1093/bioinformatics/btl210 Source: https://research.cellcollective.org/dashboard#module/mammalian-cell-cycle-2006 Description: See publication Keywords: Cell cycle, Boolean model
Biological process: The cell cycle involves a succession of molecular events leading to the reproduction of the genome of a cell (Synthesis or S phase) and its division into two daughter cells (Mitosis, or M phase). The M phase itself encompasses different sub-phases (prophase, meta- phase, anaphase, telophase) characterised by specific chromosomal and nuclear changes (respectively: condensation of the chromatin, alignment of the chromosomes, separation of the sister chromatids, and formation of the two daughter nuclei). The S and M phases are preceded by two gap phases, called G1 and G2 respectively (for a review, see, for example, Tessema et al., 2004). These events are very well known and can easily be monitored with an optical microscope.
Model description: This model is a Boolean model of the G1/S restriction point control of mammalian cell cycle developed by Fauré et al.


Species
- APC/C activator protein CDC20: symbol Cdc20; UniProt P26309 CDC20; UniProt Q12834 CDC20
- PC/C activator protein CDH1: symbol Cdh1; UniProt P53197 CDH1; UniProt Q9UM11 FZR1
- cdk2/Cyclin A: symbol CycA
- CycB
- cdk4/6-Cyclin D: symbol CycD
- cdk2/Cyclin E: symbol CycE
- E2F
- CDKN1B: symbol p27; UniProt P46527 CDKN1B
- Retinoblastoma 1: symbol Rb; UniProt P06400 RB1; GeneID 5925
- E2 ubiquitin conjugating enzyme UbcH10: symbol UbcH10; UniProt O00762 UBE2C

Logical rules
- APC/C activator protein CDC20: level 1 if CycB = 1; otherwise 0
   inputs: CycB (inhibits)
   PMID 12208841
   Level 1: CycB CycB indirectly activates Cdc20 (Harper et al., 2002).
- PC/C activator protein CDH1: level 1 if CycA = 0 and CycB = 0 or Cdc20 = 1 or p27 = 1 and CycB = 0; otherwise 0
   inputs: APC/C activator protein CDC20 (inhibits), cdk2/Cyclin A (dual effect), CycB (dual effect), CDKN1B (inhibits)
   PMID 12208841, PMID 15363676
   Level 1: (! CycA and ! CycB) | (Cdc20) | (p27 and ! CycB) The activity of Cdh1 requires the absence of CycB and CycA, which inhibit it by phosphorylation (Harper et al., 2002); Cdc20 further activates Cdh1. (Novak and Tyson, 2004); p27 allows the presence of CycA, by blocking its activity.
- cdk2/Cyclin A: level 1 if E2F = 1 and Rb = 0 and Cdc20 = 0 and not (Cdh1 = 1 and UbcH10 = 1) or CycA = 1 and Rb = 0 and Cdc20 = 0 and not (Cdh1 = 1 and UbcH10 = 1); otherwise 0
   inputs: APC/C activator protein CDC20 (dual effect), PC/C activator protein CDH1 (dual effect), cdk2/Cyclin A (inhibits), E2F (inhibits), Retinoblastoma 1 (dual effect), E2 ubiquitin conjugating enzyme UbcH10 (dual effect)
   PMID 12208841, PMID 15558010, PMID 9529602
   Level 1: (E2F and ! Rb and ! Cdc20 and ! (Cdh1 and UbcH10)) | (CycA and ! Rb and ! Cdc20 and ! (Cdh1 and UbcH10)) The transcription of CycA is activated by E2F in the absence of Rb, which blocks this activation(Helin, 1998), in the absence of Cdc20, as well as of the pair formed by Cdh1 and UbcH10, which both lead to the degradation of CycA (Harper et al., 2002; Rape and Kirschner, 2004);CycA is stable in the absence of its inhibitors Rb, Cdc20, and of the pair Cdh1 and UbcH10.
- CycB: level 1 if Cdc20 = 0 and Cdh1 = 0; otherwise 0
   inputs: APC/C activator protein CDC20 (dual effect), PC/C activator protein CDH1 (dual effect)
   PMID 12208841
   Level 1: ! Cdc20 and ! Cdh1 CycB is active in the absence of both Cdc20 and Cdh1, which target CycB for destruction (Harper et al., 2002).
- cdk4/6-Cyclin D: level 1 if CycD = 1; otherwise 0
   inputs: cdk4/6-Cyclin D (inhibits)
   Level 1: CycD CycD is an input, considered as constant.
- cdk2/Cyclin E: level 1 if E2F = 1 and Rb = 0; otherwise 0
   inputs: E2F (inhibits), Retinoblastoma 1 (dual effect)
   PMID 9529602
   Level 1: (E2F and ! Rb) CycE activity requires the presence of E2f and the absence of Rb (Helin, 1998).
- E2F: level 1 if Rb = 0 and CycA = 0 and CycB = 0 or p27 = 1 and Rb = 0 and CycB = 0; otherwise 0
   inputs: cdk2/Cyclin A (dual effect), CycB (dual effect), Retinoblastoma 1 (dual effect), CDKN1B (inhibits)
   PMID 9529602, PMID 15363676, PMID 12559756
   Level 1: (! Rb and ! CycA and ! CycB) | (p27 and ! Rb and ! CycB) E2F is active in the absence of Rb, that blocks E2F self-transcriptional activation (Helin, 1998), and in the absence of CycA and CycB, that inhibit E2F (Novak and Tyson, 2004); CycA may be present, if its inhibitory activity is blocked by p27 (Coqueret, 2003).
- CDKN1B: level 1 if CycD = 0 and CycE = 0 and CycA = 0 and CycB = 0 or p27 = 1 and not (CycE = 1 and CycA = 1) and CycB = 0 and CycD = 0; otherwise 0
   inputs: cdk2/Cyclin A (dual effect), CycB (dual effect), cdk4/6-Cyclin D (dual effect), cdk2/Cyclin E (dual effect), CDKN1B (inhibits)
   PMID 12559756
   Level 1: (! CycD and ! CycE and ! CycA and ! CycB) | (p27 and ! (CycE and CycA) and ! CycB and! CycD) p27 is active in the absence of the cyclins; when p27 is already present, it blocks the action of CycE or CycA (but not both of them) by sequestration (Coqueret, 2003).
- Retinoblastoma 1: level 1 if CycA = 0 and CycB = 0 and CycD = 0 and CycE = 0 or p27 = 1 and CycB = 0 and CycD = 0; otherwise 0
   inputs: cdk2/Cyclin A (dual effect), CycB (dual effect), cdk4/6-Cyclin D (dual effect), cdk2/Cyclin E (dual effect), CDKN1B (inhibits)
   PMID 9020586, PMID 15363676
   Level 1: (! CycA and ! CycB and ! CycD and ! CycE) | (p27 and ! CycB and ! CycD) Rb is expressed in the absence of the cyclins, which inhibit it by phosphorylation (Novak and Tyson, 2004; Taya, 1997); it can be expressed in the presence of CycE or CycA if their inhibitory activity is blocked by p27 (Coqueret, 2003).
- E2 ubiquitin conjugating enzyme UbcH10: level 1 if Cdh1 = 0 or Cdh1 = 1 and UbcH10 = 1 and (Cdc20 = 1 or CycA = 1 or CycB = 1); otherwise 0
   inputs: APC/C activator protein CDC20 (inhibits), PC/C activator protein CDH1 (dual effect), cdk2/Cyclin A (inhibits), CycB (inhibits), E2 ubiquitin conjugating enzyme UbcH10 (inhibits)
   PMID 15558010
   Level 1: ! Cdh1 | (Cdh1 and UbcH10 and (Cdc20 | CycA | CycB)) UbcH10 is active in the absence of Cdh1; this UbcH10 activity can be maintained in the presence of Cdh1 when at least one of its other targets is present (CycA, Cdc20, or CycB) (Rape and Kirschner, 2004).